Leishmania spp.-induced activation of the NLRP3 inflammasome
Reconciling protective and pathogenic roles of the NLRP3 inflammasome in leishmaniasis. Valerie Harrington, et al. Immunol Rev. ;297(1):53-66. PMC7643606, F2

Leishmania spp.-induced activation of the NLRP3 inflammasome. Priming: Several TLR-dependent mechanisms have been proposed for activating the NFκB and MAPK signaling to upregulate expression of NLRP3 and pro-IL-1β during Leishmania spp. infection. Sandfly microbiota, which are released with Leishmania spp. during sandfly bites, promote pro-IL-1β and NLRP3 upregulation, suggesting a role for TLR, although specific TLR have not been examined. Leishmania spp. lipophosphoglycan (LPG) can directly bind TLR2 to induce MAPK signaling. Leishmania spp.-associated LRV (dsDNA leishmania RNA virus) can activate TLR3 signaling, although whether it directly impacts NLRP3 and pro-IL-1β production is not clear. Leishmania spp. associated glycoproteins and glycosphingophospholipids can activate TLR4 signaling. Finally, Leishmania spp. DNA can activate TLR9 to promote IL-12 production. All these data provide evidence that sandfly microbiota and different leishmania antigens can activate TLR signaling pathway to promote NFκB and MAPK signaling, which can then promote upregulation of NLRP3 and pro-IL-1β. Activation: Several different mechanisms have been proposed on upstream events that lead to assembly of the NLRP3 inflammasome. Leishmania spp. engages Dectin-1/SYK signaling to promote ROS production, which activates the NLRP3 inflammasome. The leishmania antigen recognized by Dectin-1 to initiate this signaling cascade is currently unknown. Leishmania spp. LPG, once inside a cell, can indirectly activate caspase-11. Activated caspase-11 can then directly activate the NLRP3 inflammasome, which is also known as non-canonical NLRP3 inflammasome. Addition of ATP during Leishmania spp. infection has been shown to induce LTB4 (leukotriene B4) to activate caspase-11-dependent non-canonical NLRP3 inflammasome. Altogether, several different mechanisms have been proposed for providing activation signals for assembly of the NLRP3 inflammasome. Importantly, active caspase-11 and caspase-1 promote IL-1β, IL-18, and GSDMD-dependent pyroptotic cell death which play important roles in regulating Leishmania spp.-associated pathologies

Possible Homo sapiens genes, matched automatically to the figure's text: SYK, NLRP3, GSDMD, IL1B
